Adam1b (MGI:MGI:2429506)
GO-CAM causal activity model. Organism: Mus musculus.

Annotated activities:
- Adam1b has protein binding; input Adam2 [PMID 15194697]